Reaction: heptadecanoyl-CoA + H2O = heptadecanoate + H(+) + CoA
Mass and charge balanced.
Compounds:
- heptadecanoyl-CoA (MNXM1104779; chebi:74307), C38H64N7O17P3S, charge -4, SMILES CCCCCCCCCCCCCCCCC(=O)SCCNC(=O)CCNC(=O)[C@H](O)C(C)(C)COP(=O)([O-])OP(=O)([O-])OC[C@H]1O[C@@H](N2C=NC3=C2N=CN=C3N)[C@H](O)[C@@H]1OP(=O)([O-])[O-]
- H2O (WATER; mnx:WATER), H2O, charge 0, SMILES [H]O[H]
- heptadecanoate (MNXM11802; chebi:32366), C17H33O2, charge -1, SMILES CCCCCCCCCCCCCCCCC(=O)[O-]
- H(+) (MNXM1; mnx:PROTON), H, charge 1, SMILES [H+]
- CoA (MNXM727276; chebi:57287), C21H32N7O16P3S, charge -4, SMILES CC(C)(COP(=O)([O-])OP(=O)([O-])OC[C@H]1O[C@@H](N2C=NC3=C2N=CN=C3N)[C@H](O)[C@@H]1OP(=O)([O-])[O-])[C@@H](O)C(=O)NCCC(=O)NCCS

The same reaction in each source database:
- BiGG: Coenzyme A + H+ + Heptadecanoate  C170  C17H33O2 = H2O H2O + Heptadecanoyl coa
- VMH: Water + heptadecanoyl coa => h + Coenzyme A + margarate

Names: Palmitoyl Coenzyme A Hydrolase

Source identifiers: BiGG HMR_0238, VMH HMR_0238
MetaNetX MNXR158270
